Source: MetaCyc pathway diagram

Processes:
1. (2E,6E)-farnesyl diphosphate + IPP => GGPP + diphosphate
   catalysed by: geranylgeranyl pyrophosphate synthase [endoplasmic reticulum]; farnesyl diphosphate synthase; stellata-2,6,19-triene synthase; CrtE; IdsA (needs or is activated by Mg2+, Mn2+); geranylgeranyl diphosphate synthase; fusicocca-2,10(14)-diene synthase; geranylgeranyl pyrophosphate synthase [chloroplast]; ophiobolin F synthase; fusicoccadiene synthase; geranylgeranyl pyrophosphate synthase [mitochondrion]; geranylgeranyl pyrophosphate synthase; PaxG [peroxisome]; phomopsene synthase; farnesyltranstransferase
2. GGPP => fusicocca-2,10(14)-diene + diphosphate
   catalysed by: fusicocca-2,10(14)-diene synthase; fusicoccadiene synthase
3. fusicocca-2,10(14)-diene => fusicocca-2,10(14)-diene-8β,16-diol
4. 2-oxoglutarate + O2 + fusicocca-2,10(14)-diene-8β,16-diol => CO2 + succinate + H2O + 8β-hydroxyfusicocca-1,10(14)-diene-16-al
   catalysed by: fusicocca-2,10(14)-diene-8β,16-diol dioxygenase
5. H+ + 8β-hydroxyfusicocca-1,10(14)-diene-16-al + NAD(P)H => NAD(P)+ + fusicocca-1,10(14)-diene-8β,16-diol
   catalysed by: short-chain dehydrogenase/reductase
6. fusicocca-1,10(14)-diene-8β,16-diol => fusicoccin P
7. DMAPP + fusicoccin P => fusicoccin J + diphosphate
   catalysed by: diterpene glucoside O-glucose prenyltransferase
8. fusicoccin J => fuscicoccin A

Pathway name: fusicoccin A biosynthesis

Identifier: PWY-6659
